[(1->4)-alpha-D-galacturonosyl methyl ester](n) (cpd43442) in ModelSEED biochemistry

Consumed in:
- H2O + [(1->4)-alpha-D-galacturonosyl methyl ester](n) <=> H+ + Methanol + Pectate (rxn49475)
- [(1->4)-alpha-D-galacturonosyl methyl ester](n) <=> 4-deoxy-6-O-methyl-L-threo-hex-4-enopyranuronate + [(1->4)-alpha-D-galacturonosyl methyl ester](n-1) (rxn55256)